Taar6 (MGI:MGI:2685074)
Organism: Mus musculus
Type: Gene Ontology causal activity model

Annotated activities:
- Taar6 has G protein-coupled amine receptor activity [PMID 15718104]
- Taar6 acts causally upstream of or within G protein-coupled receptor signaling pathway [PMID 15718104]
Other statements:
- Taar6 (located in membrane) [PMID 15718104]